MNXR159257: 2-lysophosphatidylcholine O-acyl transferase (16:1(9Z)/18:3(9Z,12Z,15Z))

Reaction: 1-16:1(9Z)-2-lysophosphatidylcholine + (9Z,12Z,15Z)-octadecatrienoyl-CoA = Phosphatidylcholine(16:1(9Z)/18:3(9Z,12Z,15Z)) + CoA
Not balanced or not checked.
Compounds:
- 1-16:1(9Z)-2-lysophosphatidylcholine (MNXM1091650; biggM:1agpc161)
- (9Z,12Z,15Z)-octadecatrienoyl-CoA (MNXM1104785; chebi:74034), C39H60N7O17P3S, charge -4, SMILES CC/C=C\C/C=C\C/C=C\CCCCCCCC(=O)SCCNC(=O)CCNC(=O)[C@H](O)C(C)(C)COP(=O)([O-])OP(=O)([O-])OC[C@H]1O[C@@H](N2C=NC3=C2N=CN=C3N)[C@H](O)[C@@H]1OP(=O)([O-])[O-]
- Phosphatidylcholine(16:1(9Z)/18:3(9Z,12Z,15Z)) (MNXM1093738; biggM:pc1619Z183n3)
- CoA (MNXM727276; chebi:57287), C21H32N7O16P3S, charge -4, SMILES CC(C)(COP(=O)([O-])OP(=O)([O-])OC[C@H]1O[C@@H](N2C=NC3=C2N=CN=C3N)[C@H](O)[C@@H]1OP(=O)([O-])[O-])[C@@H](O)C(=O)NCCC(=O)NCCS

The same reaction in each source database:
- BiGG LPCAT_HDE_ALNA_sn2_c (2-lysophosphatidylcholine O-acyl transferase (16:1(9Z)/18:3(9Z,12Z,15Z))): Coenzyme A + Phosphatidylcholine(16:1(9Z)/18:3(9Z,12Z,15Z)) = Alpha-Linolenoyl-CoA + 1-16:1(9Z)-2-lysophosphatidylcholine
